Reaction: UDP-N-acetylbacillosamine (MNXM1104914) + 2-oxoglutarate (MNXM1368744) = L-glutamate (MNXM741173) + UDP-2-acetamido-2,6-dideoxy-alpha-D-xylo-hex-4-ulose (MNXM741286)
Mass and charge balanced.
Compounds:
- UDP-N-acetylbacillosamine (MNXM1104914; chebi:63277), C17H27N4O15P2, charge -1, SMILES CC(=O)N[C@H]1[C@@H](OP(=O)([O-])OP(=O)([O-])OC[C@H]2O[C@@H](N3C=CC(=O)NC3=O)[C@H](O)[C@@H]2O)O[C@H](C)[C@@H]([NH3+])[C@@H]1O
- 2-oxoglutarate (MNXM1368744; chebi:16810), C5H4O5, charge -2, SMILES O=C([O-])CCC(=O)C(=O)[O-]
- L-glutamate (MNXM741173; chebi:29985), C5H8NO4, charge -1, SMILES [NH3+][C@@H](CCC(=O)[O-])C(=O)[O-]
- UDP-2-acetamido-2,6-dideoxy-alpha-D-xylo-hex-4-ulose (MNXM741286; chebi:62375), C17H23N3O16P2, charge -2, SMILES CC(=O)N[C@H]1[C@@H](OP(=O)([O-])OP(=O)([O-])OC[C@H]2O[C@@H](N3C=CC(=O)NC3=O)[C@H](O)[C@@H]2O)O[C@H](C)C(=O)[C@@H]1O

The same reaction in each source database:
- KEGG: UDP-2-acetamido-4-amino-2,4,6-trideoxy-alpha-D-glucose + 2-Oxoglutarate <=> UDP-2-acetamido-4-dehydro-2,6-dideoxyglucose + L-Glutamate
- MetaCyc: UDP-N-acetylbacillosamine + 2-oxoglutarate <=> UDP-2-acetamido-2,6-dideoxy-alpha-D-xylo-hex-4-ulose + L-glutamate
- Rhea: UDP-N-acetylbacillosamine + 2-oxoglutarate = UDP-2-acetamido-2,6-dideoxy-alpha-D-xylo-hex-4-ulose + L-glutamate
- ModelSEED: 2-Oxoglutarate + UDP-4-amino-4,6-dideoxy-alpha-D-N-acetyl-D-glucosamine = L-Glutamate + UDP-2-acetamido-2,6-dideoxy-alpha-D-xylo-4-hexulose

Names: UDP-4-amino-4,6-dideoxy-N-acetyl-alpha-D-glucosamine:2-oxoglutarate aminotransferase; UDP-4-amino-4,6-dideoxy-alpha-D-N-acetyl-D-glucosamine:2-oxoglutarate aminotransferase; PglE; RXN-12812.c; UDP-4-amino-4,6-dideoxy-alpha-D-N-acetyl-D-glucosamine transaminase; UDP-N-acetylbacillosamine transaminase
EC numbers: 2.6.1.34 (UDP-N-acetylbacillosamine transaminase); 2.6.1.91 (Transferred entry: 2.6.1.34)
Source identifiers: KEGG R04529, MetaCyc RXN-12812, Rhea 31663, ModelSEED rxn23192
MetaNetX MNXR148791
